An enzyme

Reaction:
- agmatine + H2O = putrescine + urea

Reactions in KEGG:
- Agmatine + H2O <=> Putrescine + Urea (R01157)

Substrates:
- agmatine; H2O

Products:
- putrescine; urea

Pathways:
- Arginine and proline metabolism (map00330)
- Metabolic pathways (map01100)
- Biosynthesis of secondary metabolites (map01110)

The enzyme described above: agmatinase
EC 3.5.3.11
Class: Hydrolases > Acting on carbon-nitrogen bonds, other than peptide bonds > In linear amidines
Systematic name: agmatine amidinohydrolase
Also called: agmatine ureohydrolase; SpeB

Orthologs:
- agmatinase (speB, K01480): human AGMAT; E. coli speB

History:
- EC 3.5.3.11 created 1972

References:
- Hirshfield IN et al. Isolation and characterization of a mutant of Escherichia coli blocked in the synthesis of putrescine. J Bacteriol 101:725-30 (1970) PMID:4908780
- Vicente C and Legaz ME. Preparation and properties of agmatine amidinohydrolase of Evernia prunastri. Physiol Plant 55:335-339 (1982)
